MNXR194071: reaction in the MetaNetX namespace

Reaction: 2 oxidized [2Fe-2S]-[ferredoxin] (MNXM1089881) + ent-7alpha-hydroxykaur-16-en-19-oate (MNXM731920) + H2O (WATER) = 2 reduced [2Fe-2S]-[ferredoxin] (MNXM1089882) + ent-kaur-16-en-19-oate (MNXM728350) + O2 (MNXM735438)
Not balanced or not checked.

The same reaction in each source database:
- Rhea 61548: ent-kaur-16-en-19-oate + 2 reduced [2Fe-2S]-[ferredoxin] + O2 + 2 H(+) = ent-7alpha-hydroxykaur-16-en-19-oate + 2 oxidized [2Fe-2S]-[ferredoxin] + H2O
